Organism: Cellvibrio japonicus (strain Ueda107) (Pseudomonas fluorescens subsp. cellulosa)

Sub-pathway: L-valine from pyruvate
Step 2 of 4: Ketol-acid reductoisomerase (NADP(+)), gene ilvC (CJA_0668), UniProt B3PK17, EC 1.1.1.86
  (2R)-2,3-dihydroxy-3-methylbutanoate + NADP(+) = (2S)-2-acetolactate + NADPH + H(+) [RHEA:22068]
  (2R,3R)-2,3-dihydroxy-3-methylpentanoate + NADP(+) = (S)-2-ethyl-2-hydroxy-3-oxobutanoate + NADPH + H(+) [RHEA:13493]
  Cofactors: Mg(2+)
  Evidence for the pathway: by sequence model
Step 3 of 4: Dihydroxy-acid dehydratase, gene ilvD (CJA_0477), UniProt B3PIW6, EC 4.2.1.9
  (2R)-2,3-dihydroxy-3-methylbutanoate => 3-methyl-2-oxobutanoate + H2O [RHEA:24809]
  (2R,3R)-2,3-dihydroxy-3-methylpentanoate => (S)-3-methyl-2-oxopentanoate + H2O [RHEA:27694]
  Cofactors: [2Fe-2S] cluster, Mg(2+)
  Evidence for the pathway: by sequence model

Pathway: L-valine biosynthesis (amino-acid biosynthesis) in Cellvibrio japonicus (strain Ueda107) (Pseudomonas fluorescens subsp. cellulosa).
